Organism: Homo sapiens

Regulation collected from pathway and interaction resources:
- FOXP3 (Forkhead box protein P3) regulates transcription of [this gene product] [HTRIdb; PMID 20554955]
- Binding partners, no direction known: BRD4 [DIP, HINT; PMID 27291650, 26626481]; CBX3 [SPIKE; PMID 20936779]; H3C3 [BioGRID, HINT; PMID 33361816, 25494638, 26912663]

Intercellular roles and location: intracellular
NetPath pathways: Thymic stromal lymphopoietin (TSLP)

Target: NSD3
Identifier: Q9BZ95
Protein name: Histone-lysine N-methyltransferase NSD3